ADRM1: innate immunity interactions
Curated in InnateDB. Organism: Homo sapiens.

- APP interacts with ADRM1 (physical association). protein array, PMID 21832049